Proteomic analysis of human umbilical cord serum exosomes using mass spectrometry and preliminary study of their biological activities in liver cancer cell lines
Proteomic analysis of human umbilical cord serum exosomes using mass spectrometry and preliminary study of their biological activities in liver cancer cell lines. Donglie Zhu, et al. Exp Ther Med. 2022 Jan;23(1):44. PMC8630440, F4

KEGG pathway and protein domain enrichment of differentially expressed proteins. (A) The illustration from the KEGG database showing that the enriched proteins derived from umbilical cord serum were involved in ECM-receptor interactions. (B) KEGG pathway enrichment analysis showing that ‘focal adhesion’ and ‘ECM-receptor interaction’ were the most enriched pathways. (C) Protein domain enrichment analysis of high-abundance proteins mainly involved the ‘galactose-binding domain-like’ domain. (D) Protein domain enrichment analysis of low-abundance proteins mainly involved the ‘serine proteases, trypsin domain’ and ‘peptidase S1, PA clan’ domains. KEGG, Kyoto Encyclopedia of Genes and Genomes; ECM, extracellular matrix.

Candidate Homo sapiens genes, from OCR of the figure and alias matching: CHAD, VWF, CD44, CD47
